carboxyethyl-hydroxychroman
Homo sapiens, Comparative Toxicogenomics Database, MeSH C483420

Effects on cell and tissue processes:
- [Galactosamine results in increased vitamin E metabolic process] which results in increased abundance of carboxyethyl-hydroxychroman, in Hepatocytes, Cells, Cultured (PMID 17936189)
